Pathway figure: Molecular mechanisms of the intrinsic and extrinsic pathways of apoptosis
Paper: Interplay of oxidative stress and antioxidant mechanisms in cancer development and progression. Klaudia Jomova, et al. Arch Toxicol. 2025 Sep 4;100(1). PMC12858508, F7
Automatic matches of the figure's words to Homo sapiens gene names (unchecked): FAS, TNF, BAX

Caption: Molecular mechanisms of the intrinsic and extrinsic pathways of apoptosis. The intrinsic apoptotic pathway is initiated by internal stressors, such as DNA damage, endoplasmic reticulum (ER) stress, metabolic stress, or hypoxia. The proapoptotic BH3-only family members trigger the activation of proapoptotic Bax or Bak, resulting in the permeabilization of the mitochondrial outer membrane (MOMP) and cytochrome c release. This process facilitates the formation of the apoptosome, a protein complex involved in the intrinsic apoptotic pathway, which activates the initiator caspase-9 and consequently caspase-3 and caspase-7, ultimately leading to cell death. Proapoptotic BH3-only proteins can be inhibited via interactions with the antiapoptotic Bcl-2 family of proteins. In the extrinsic apoptotic pathway, ligands interact with death receptors, including Fas, a 40-kDa member of the tumor necrosis factor (TNF) family, and other apoptosis-inducing ligands. This interaction leads to the recruitment of Fas-associated death domain protein (FADD) and the subsequent activation of caspase 8. Activated caspase 8 then directly triggers the activation of caspases 3 and 7, which converge with the intrinsic pathway to induce cell death
